high-mobility group nucleosome-binding domain-containing protein 3
KEGG ortholog K11301
Symbol: HMGN3, TRIP7

Functional classification
* KEGG Orthology (KO) > Brite Hierarchies > Protein families: genetic information processing > Chromosome and associated proteins
* Chromosome and associated proteins > Eukaryotic type > Nucleosome assembly factors > HMG (high mobility group) proteins

Genes in model organisms
* Homo sapiens (human): HMGN3
* Mus musculus (house mouse): Hmgn3
* Rattus norvegicus (rat): Hmgn3
* Danio rerio (zebrafish): hmgn3

References
* Ueda T et al. The nucleosome binding protein HMGN3 modulates the transcription profile of pancreatic beta cells and affects insulin secretion. Mol Cell Biol 29:5264-76 (2009) PMID:19651901
